NCP-2454
Rattus norvegicus, Comparative Toxicogenomics Database, MeSH C000601996

NCP-2454 results in increased expression of mRNA:
- Ace2, Mas1 (PMID 25275723)

NCP-2454 results in increased activity of protein:
- Ace2 (PMID 25275723)

NCP-2454 results in increased expression of protein:
- Cav1 (PMID 25275723)

Interactions in context:
- NCP-2454 promotes the reaction [[ACE2 protein results in increased metabolism of AGT protein] which results in increased abundance of angiotensin I (1-7)] (PMID 25275723)
- NCP-2454 inhibits the reaction [Monocrotaline results in decreased expression of CAV1 protein] (PMID 25275723)
- NCP-2454 inhibits the reaction [Monocrotaline results in increased expression of IL6 protein] (PMID 25275723)
- NCP-2454 inhibits the reaction [Monocrotaline results in increased phosphorylation of STAT3 protein] (PMID 25275723)
- NCP-2454 inhibits the reaction [Monocrotaline results in increased expression of TGFB1 protein] (PMID 25275723)

Effects on cell and tissue processes:
- NCP-2454 affects regulation of blood pressure, in Cardiovascular System (PMID 25275723)
